CD8 Memory Cells Develop Unique DNA Repair Mechanisms Favoring Productive Division
CD8 Memory Cells Develop Unique DNA Repair Mechanisms Favoring Productive Division. Alessia Galgano, et al. PLoS One. 2015;10(10):e0140849. PMC4613136, F1

Results show the expression of genes involved in: (A) DNA damage checkpoints (sensors, mediators, transducers and effectors of double and single strand break (DSB; SSB)); (B) DSB repair mechanisms (non homologous end-joining (NHEJ) and homologous recombination (HR)); (C) SSB repair mechanisms (base excision repair (BER), nucleotide excision repair (NER), mismatch repair (MMR) and direct DNA repair (DDR)) were analyzed during primary and secondary CD8 responses generated in the absence of CD4 cells using mouse DNA damage signaling pathway and the DNA repair RT2 profiler PCR arrays (Qiagen). For each experiment, CD8 T cells were pooled from 4 mice in primary responses and 4–6 in secondary responses. The average expression level of unmodified housekeeping genes selected among the five included was used for normalization. Results are expressed as fold change relative to reference samples (naïve cells in primary responses; memory cells in secondary responses) and represent the average of 3 to 4 independent experiments. Primary responses are shown in blue; secondary responses in red. Up and down arrows indicate up and down regulation respectively; rectangles indicate no significant changes in gene expression. Asterisks indicate statistical significance: *, p < 0,05; **, p ≤ 0,01; ***, p ≤ 0,001.

Possible Homo sapiens genes, matched automatically to the figure's text: CD4, SSB, XRCC5, RAD52, XRCC6, RAD51, PRKDC, RAD51C, RAD51D, H2AX, XRCC4, RAD9A, LIG4, RAD9B, XRCC2, RAD1, XRCC3, HUS1, RAD17, BRCA1, ATM, ATR, BRCA2, POLD1, LIG1, TP53BP1, MT-ND2, XPA, XPC, RAD23A, ERCC1, MPG, OGG1, SMUG1, TDG, UNG, PARP1, PARP2, LIG3, CDC25A, CDC25C, TP53, MSH2, XRCC1, MSH3, MLH1, MLH3, PMS1, PMS2, MGMT, TREX1
Possible Mus musculus genes, matched automatically to the figure's text: Cd4, Ssb, nd, Xrcc5, Rad52, Xrcc6, Rad51, Prkdc, Rad51c, Rad51d, H2ax, Xrcc4, Rad9a, Lig4, Rad9b, Nbn, Rad1, Xrcc3, Hus1, Rad17, Brca1, Atm, Atr, Brca2, Pold1, Lig1, mt-Nd2, Xpa, Xpc, Rad23a, Ercc1, Mpg, Ogg1, Smug1, Tdg, Ung, Parp1, Parp2, Lig3, Cdc25a, Cdc25c, Msh2, Xrcc1, Msh3, Mlh1, Mlh3, Pms1, Pms2, Mgmt, Trex1
